3-hydroxy-L-kynurenine + 2-oxobutanoate = 4-(2-amino-3-hydroxyphenyl)-2,4-dioxobutanoate + (2S)-2-aminobutanoate
Rhea reaction RHEA:82419

Participants:
- 3-hydroxy-L-kynurenine [3-hydroxy-L-kynurenine zwitterion]: CHEBI:58125; formula C10H12N2O4, charge 0; SMILES Nc1c(O)cccc1C(=O)C[C@H]([NH3+])C(=O)[O-]
- 2-oxobutanoate: CHEBI:16763; formula C4H5O3, charge -1; SMILES CCC(=O)C(=O)[O-]
- 4-(2-amino-3-hydroxyphenyl)-2,4-dioxobutanoate: CHEBI:157756; formula C10H8NO5, charge -1; SMILES Nc1c(O)cccc1C(=O)CC(=O)C(=O)[O-]
- (2S)-2-aminobutanoate [L-α-aminobutyrate zwitterion]: CHEBI:74359; formula C4H9NO2, charge 0; SMILES CC[C@H]([NH3+])C(=O)[O-]
Reaction SMILES (left to right): NC1=C(O)C=CC=C1C(=O)C[C@H]([NH3+])C(=O)[O-].CCC(=O)C(=O)[O-]>>NC1=C(O)C=CC=C1C(=O)CC(=O)C(=O)[O-].CC[C@H]([NH3+])C(=O)[O-]
Status: approved, chemically balanced.

Literature: PMID:12220660
